Organism: Caulobacter sp. K31
Source: RegPrecise 3
Regulator type: Transcription factor
Regulation mode: activator
Size: 2 genes in 1 operons
Method: comparative genomics reconstruction; positions are relative to the first gene's start codon

Regulated operons:
- czcD-pbrT. Site: ATCCTCTAGTGGCTAGAGGAT at -34 (score 6.5). Genes: czcD (Caul_2301): Co/Zn/Cd efflux protein; pbrT (Caul_2302): Pb(II) uptake protein, ILT family.

Regulon: CadR-PbrR regulon
Biological process: Lead resistance; Cadmium resistance
Effector: Lead ion, (Pb2+); Cadmium, ion (Cd2+)
Regulator family: MerR
Regulator locus tag: Caul_2300, Caul_2322
Regulog: CadR-PbrR - Caulobacterales
